# N2-Acetyl-L-aminoadipate
KEGG compound C12986

## Properties
* Formula: C8H13NO5
* Exact mass: 203.0794
* Mol weight: 203.1925

## Cross-references
* PubChem: 583375
* ChEBI: 31885 61509
* 3DMET: B04561
* NIKKAJI: J2.783.882K
